pyrene
Danio rerio, Comparative Toxicogenomics Database, MeSH C030984

Pyrene results in decreased expression of mRNA:
- acaa1, acadl, adkb, agxtb, ankrd29, asph, bfb, c1qtnf5, calb2a, calb2b, ccl25b, cfd, cpt1b, crp3, cyb5r2, cyp17a1, cyp51a1, dapp1, desi1a, egr2b, elovl4b, fads2, faimb, fgfbp2b, fkbp14, g0s2, gabrp, gbgt1l3, ggctb, ghra, gng13b, gpat3, guk1b, hcrt, hif1al, hmgcra, hsd17b7, hspb3, igfbp2a, kcnip1b, krt1-19d, lrrtm2, lss, mansc1, mb, mboat7, mbpa, mbpb, meltf, mpx, msmo1, mylipb, ndufaf1, neurl1aa, npas4a, nsdhl, oaz2b, pgm2, phkg1a, phkg1b, pnp4b, pnpla3, prom2, prph, psmd4b, ptp4a2a, rai14, rhbg, rps6ka4, rs1a, sat1b, sc5d, sfxn4, sgk3, sgpl1, slc13a5a, slc30a9, slc5a1, smad3b, smpd1, snai3, sult2st1, tbpl2, tgm2a, tigara, tlcd5b, tmed4, tmed9, tmem174, tmem232, trim35-27, twf1b, ubl7a, ubtd1a, vcanb, wif1 (PMID 23656968)
- bmp2b, nkx2-5 (PMID 22446823)

Pyrene results in increased expression of mRNA:
- anxa3b, btg4, ch25h, cnot1, cxcr4a, cyp2aa8, dcbld2, ddx21, dkk1b, duox, elovl7a, evx1, FAT1, gata2a, gdf7, gp1bb, hoxc1a, hspb8, irf1b, jam2a, mag, mid1ip1a, mpz, nr0b2a, obsl1a, or30bt2, plek, plekhf1, ppat, rfesd, rrbp1b, s100z, sagb, scarb1, slc16a9b, sox19a, stc1l, stc2a, tbc1d22a, tktb, tmed1a, tnfb, tom1, unc45b, vgll2b, vox, wfikkn1 (PMID 23656968)
- cyp1a (PMID 17112560)

Pyrene results in increased expression of protein:
- cyp1a (PMID 17112560)

Interactions in context:
- AHR1A results in increased susceptibility to pyrene (PMID 17112560)
- pyrene inhibits the reaction [[6-fluorotestosterone co-treated with Norgestrel] binds to and results in increased activity of AR protein] (PMID 33049310)
- CYP1A results in increased susceptibility to pyrene (PMID 17112560)
- [pyrene co-treated with fluoranthene co-treated with retene co-treated with benz(a)anthracene co-treated with chrysene co-treated with naphthalene co-treated with acenaphthene co-treated with phenanthrene co-treated with fluorene] results in increased expression of CYP1A protein (PMID 29630969)
- [pyrene co-treated with retene co-treated with benz(a)anthracene] results in increased expression of CYP1A protein (PMID 29630969)
- pyrene binds to and results in decreased activity of ESR2A protein (PMID 33049310)
- pyrene binds to and results in increased activity of ESR2B protein (PMID 33049310)

Effects on cell and tissue processes:
- [pyrene affects larval development] which affects axis specification, in Body Regions (PMID 29094189)
- [pyrene co-treated with retene co-treated with benz(a)anthracene] affects body morphogenesis, in Torso (PMID 29630969)
- [pyrene affects larval behavior] which affects chemosensory behavior (PMID 29094189)
- pyrene affects embryo development, in Embryo, Nonmammalian (PMID 29094189)
- pyrene affects embryonic skeletal system morphogenesis, in Embryo, Nonmammalian (PMID 29630969)
- pyrene affects extraembryonic membrane development, in Embryo, Nonmammalian (PMID 29630969)
- [pyrene co-treated with fluoranthene co-treated with retene co-treated with benz(a)anthracene co-treated with chrysene co-treated with naphthalene co-treated with acenaphthene co-treated with phenanthrene co-treated with fluorene] results in decreased habituation (PMID 29630969)
- pyrene affects larval behavior (PMID 29094189)
- [pyrene affects larval behavior] which affects optomotor response (PMID 29094189)
- pyrene affects larval development, in Body Regions (PMID 29094189)
- pyrene affects larval development, in Yolk Sac (PMID 29094189)
- [pyrene affects larval development] which affects pectoral fin development, in Body Regions (PMID 29094189)
- [pyrene affects larval development] which affects pericardium development, in Body Regions (PMID 29094189)
- [pyrene affects larval development] which affects thigmotaxis, in Body Regions (PMID 29094189)
- [[pyrene co-treated with fluoranthene co-treated with retene co-treated with benz(a)anthracene co-treated with chrysene co-treated with naphthalene co-treated with acenaphthene co-treated with phenanthrene co-treated with fluorene] affects response to light stimulus] which affects motor behavior (PMID 29630969)
- [[pyrene co-treated with retene co-treated with benz(a)anthracene] affects response to light stimulus] which affects motor behavior (PMID 29630969)
- [pyrene co-treated with fluoranthene co-treated with retene co-treated with benz(a)anthracene co-treated with chrysene co-treated with naphthalene co-treated with acenaphthene co-treated with phenanthrene co-treated with fluorene] affects notochord development, in Notochord (PMID 29630969)
- [pyrene co-treated with retene co-treated with benz(a)anthracene] affects notochord development, in Notochord (PMID 29630969)
- [pyrene co-treated with fluoranthene co-treated with retene co-treated with benz(a)anthracene co-treated with chrysene co-treated with naphthalene co-treated with acenaphthene co-treated with phenanthrene co-treated with fluorene] affects response to light stimulus (PMID 29630969)
- [pyrene co-treated with retene co-treated with benz(a)anthracene] affects response to light stimulus (PMID 29630969)
- pyrene results in increased response to mechanical stimulus (PMID 29630969)
